Organism: Homo sapiens
Source: PhosphoSitePlus regulatory sites

Modified sites with a known effect (2):
- Y876 phosphorylation: YKEGYNVyGIESVKI | function: molecular association, regulation | process: neural plasticity | protein binding: GRIP1 (disrupted) | PMID 26109571; 32071234
- S880 phosphorylation: YNVYGIEsVKI____ | function: activity, induced; molecular association, regulation | protein binding: GRIP1 (disrupted) | note: criticcal for induction of cerebellar long-term depression; Synaptic scaling requires association between GluA2 and GRIP1. | PMID 12805550; 26109571

Protein: GRIA2 (glutamate ionotropic receptor AMPA type subunit 2)
Protein type: Channel, calcium; Channel, ligand-gated; Membrane protein, integral; Membrane protein, multi-pass
UniProt: P42262
